Relations of Homo sapiens FABP5P9 in Comparative Toxicogenomics Database, through Pathway Commons

FABP5P9 is affected by Arsenic [PMID 32525701].